Organism: Mesomycoplasma hyopneumoniae (strain 232) (Mycoplasma hyopneumoniae)

Sub-pathway: (S)-lactate from pyruvate
Step 1 of 1: L-lactate dehydrogenase, gene ldh (mhp245), UniProt P0C0J2, EC 1.1.1.27
  (S)-lactate + NAD(+) = pyruvate + NADH + H(+) [RHEA:23444]
  Location: Cytoplasm
  Evidence for the pathway: by sequence model

Pathway: pyruvate fermentation to lactate (fermentation) in Mesomycoplasma hyopneumoniae (strain 232) (Mycoplasma hyopneumoniae).
